# PIWIL1
Organism: Homo sapiens
Identifier: Q96J94
Protein name: Piwi-like protein 1

Regulation collected from pathway and interaction resources:
- NFYA (Nuclear transcription factor Y subunit alpha) induces transcription of PIWIL1 [NTNU.Curated; PMID 22661915]
- USF1 (Upstream stimulatory factor 1) induces transcription of PIWIL1 [ExTRI, NTNU.Curated; PMID 22661915]
- Binding partners, no direction known: DICER1 [HPRD, Lit-BM-17, SPIKE; PMID 14749716]; SND1 [DIP, IntAct; PMID 20937909]; TDRKH [DIP, HINT; PMID 20937909, 31288074, 33961781]

Intercellular roles and location: intracellular